Pmvk, phosphomevalonate kinase (Rattus norvegicus)

Lipid-related gene in the LIPID MAPS Proteome Database (LMP013326). Gene ID 310645. UniProt Q5RK24.

Alternate names: phosphomevalonate kinase;
Map Location: 2q34
KEGG pathways: C5 isoprenoid biosynthesis, mevalonate pathway; Metabolic pathways; Peroxisome; Terpenoid backbone biosynthesis
Reactome pathways: Activation of gene expression by SREBF (SREBP); Cholesterol biosynthesis; Metabolism; Metabolism of lipids and lipoproteins; Regulation of cholesterol biosynthesis by SREBP (SREBF)
GO function: ATP binding (IEA); phosphomevalonate kinase activity (IDA)
GO process: cholesterol biosynthetic process (NAS); isopentenyl diphosphate biosynthetic process, mevalonate pathway (IDA); isoprenoid biosynthetic process (IDA); response to cholesterol (IEA)
GO component: cytosol (IEA); extracellular vesicular exosome (IEA); membrane (IEA); peroxisome (IEA)
Domains: Higher eukaryotic phosphomevalonate kinase; P-loop containing nucleoside triphosphate hydrolase